Inorganic Ion Transport and Metabolism in Escherichia coli BL21(DE3)
Subsystem of iECD_1391, a genome-scale metabolic model of Escherichia coli BL21(DE3). It holds 116 reactions and 78 genes.

reaction | equation | compartment | EC | gene rule | PMID
AGt3: Silver transport out via proton antiport | Silver [cytosol] + H+ [extracellular space] => Silver [extracellular space] + H+ [cytosol] | several | - | cusC [ECD_00533] and ylcC [ECD_00534] and cusB [ECD_00535] and cusA [ECD_00536] | -
ARBTNR1: Aerobactin reductase | 2 Aerobactin + Flavin adenine dinucleotide reduced => 2 Aerobactin minus Fe3 + Flavin adenine dinucleotide oxidized + 2 Fe2+ + 2 H+ | cytosol | - | - | -
ARBTNtpp: Aerobactin secretion (to periplasm) | Aerobactin minus Fe3 [cytosol] + H+ [periplasm] => Aerobactin minus Fe3 [periplasm] + H+ [cytosol] | several | - | - | -
FE2t3pp: Iron (Fe+2) transport out via proton antiport (periplasm) | Fe2+ [cytosol] + H+ [periplasm] => Fe2+ [periplasm] + H+ [cytosol] | several | - | fieF [ECD_03800] | -
FE2abcpp: Iron (II) transport via ABC system (periplasm) | ATP [cytosol] + Fe2+ [periplasm] + H2O [cytosol] => ADP [cytosol] + Fe2+ [cytosol] + H+ [cytosol] + Phosphate [cytosol] | several | - | feoB [ECD_03261] | -
FE2t2pp: Iron (II) transport in via proton symport (periplasm) | Fe2+ [periplasm] + H+ [periplasm] => Fe2+ [cytosol] + H+ [cytosol] | several | - | mntH [ECD_02301] | -
FE2tpp: Iron (+2) transport in via permease (no H+) | Fe2+ [periplasm] => Fe2+ [cytosol] | several | - | ygiE [ECD_02912] | -
FEROpp: Ferroxidase | 4 Fe2+ + 4 H+ + O2 => 4 Iron (Fe3+) + 2 H2O | periplasm | 1.16.3.1 | cueO [ECD_00122] | -
FE3abcpp: Iron (III) transport via ABC system (periplasm to cytoplasm) | ATP [cytosol] + Iron (Fe3+) [periplasm] + H2O [cytosol] => ADP [cytosol] + Iron (Fe3+) [cytosol] + H+ [cytosol] + Phosphate [cytosol] | several | 3.6.3.30 | - | -
ARBTNR2: Aerobactin reductase | 2 Aerobactin + Reduced FMN => 2 Aerobactin minus Fe3 + 2 Fe2+ + FMN + 2 H+ | cytosol | - | - | -
ARBTNR3: Aerobactin reductase | 2 Aerobactin + Reduced riboflavin => 2 Aerobactin minus Fe3 + 2 Fe2+ + 2 H+ + Riboflavin | cytosol | - | - | -
ARBTNexs: Aerobactin Fe-loading reaction (spontaneous) | Aerobactin minus Fe3 + Iron (Fe3+) => Aerobactin | extracellular space | - | none (spontaneous) | -
CA2t3pp: Calcium (Ca+2) transport out via proton antiport (periplasm) | Calcium [cytosol] + H+ [periplasm] => Calcium [periplasm] + H+ [cytosol] | several | - | chaA [ECD_01194] | -
CAt6pp: Calcium / sodium antiporter (1:1) | Calcium [cytosol] + Sodium [periplasm] <=> Calcium [periplasm] + Sodium [cytosol] | several | - | yrbG [ECD_03061] | -
CLt3_2pp: Chloride transport out via proton antiport (2:1) (periplasm) | 2 Chloride [periplasm] + H+ [cytosol] => 2 Chloride [cytosol] + H+ [periplasm] | several | - | yadQ [ECD_00154] or ynfJ [ECD_01561] | -
CPGNR1: Coprogen(Fe(III)) reductase | 2 Coprogen + Flavin adenine dinucleotide reduced => 2 Coprogen unloaded (no Fe(III)) + Flavin adenine dinucleotide oxidized + 2 Fe2+ + 2 H+ | cytosol | - | - | -
CPGNUtpp: Coprogen unloaded secretion | Coprogen unloaded (no Fe(III)) [cytosol] + H+ [periplasm] => Coprogen unloaded (no Fe(III)) [periplasm] + H+ [cytosol] | several | - | - | -
CPGNUtex: Coprogen unloaded secretion (extracellular) | Coprogen unloaded (no Fe(III)) [periplasm] + H+ [periplasm] => Coprogen unloaded (no Fe(III)) [extracellular space] + H+ [cytosol] | several | - | - | -
CPGNexs: Coprogen Fe-loading reaction (spontaneaous) | Coprogen unloaded (no Fe(III)) + Iron (Fe3+) => Coprogen | extracellular space | - | none (spontaneous) | -
CPGNR2: Coprogen(Fe(III)) reductase | 2 Coprogen + Reduced FMN => 2 Coprogen unloaded (no Fe(III)) + 2 Fe2+ + FMN + 2 H+ | cytosol | - | - | -
CPGNR3: Coprogen(Fe(III)) reductase | 2 Coprogen + Reduced riboflavin => 2 Coprogen unloaded (no Fe(III)) + 2 Fe2+ + 2 H+ + Riboflavin | cytosol | - | - | -
CU1abcpp: Copper (Cu +1) ABC transporter (periplasm) | ATP [cytosol] + Cu+ [cytosol] + H2O [cytosol] => ADP [cytosol] + Cu+ [periplasm] + H+ [cytosol] + Phosphate [cytosol] | several | 3.6.3.54 | copA [ECD_00435] | -
CU1Opp: Cuprous Oxidase (Cu+1) | 4 Cu+ + 4 H+ + O2 => 4 Copper + 2 H2O | periplasm | 1.16.3 | cueO [ECD_00122] | -
CU2tpp: Copper transport in via permease (no H+) | Copper [periplasm] => Copper [cytosol] | several | - | ygiE [ECD_02912] | -
CU2abcpp: Copper (Cu+2) ABC transporter (periplasm) | ATP [cytosol] + Copper [cytosol] + H2O [cytosol] => ADP [cytosol] + Copper [periplasm] + H+ [cytosol] + Phosphate [cytosol] | several | 3.6.3.4 | zntA [ECD_03318] | -
CYANSTpp: Cyanide sulfurtransferase (periplasmic) | Hydrogen cyanide + Thiosulfate => H+ + Sulfite + Thiocyanate | periplasm | 2.8.1.1 | pspE [ECD_01285] | -
FDMO: FMNH2-dependent monooxygenase | Reduced FMN + Isethionic acid + O2 => FMN + Glycolaldehyde + H2O + H+ + Sulfite | cytosol | 1.14.14.5 | ssuD [ECD_00939] | -
FDMO2: FMNH2-dependent monooxygenase (methanesulfonate) | Reduced FMN + Methanesulfonate + O2 => Formaldehyde + FMN + H2O + H+ + Sulfite | cytosol | 1.14.14.34, 1.14.14.5 | ssuD [ECD_00939] | -
FDMO3: FMNH2-dependent monooxygenase (ethanesulfonate) | Ethanesulfonate + Reduced FMN + O2 => Acetaldehyde + FMN + H2O + H+ + Sulfite | cytosol | - | ssuD [ECD_00939] | -
FDMO4: FMNH2-dependent monooxygenase (butanesulfonate) | Butanesulfonate + Reduced FMN + O2 => Butanal + FMN + H2O + H+ + Sulfite | cytosol | 1.14.14.5 | ssuD [ECD_00939] | -
FDMO6: FMNH2-dependent monooxygenase (sulfoacetate) | Reduced FMN + O2 + Sulfoacetate => FMN + Glyoxylate + H2O + H+ + Sulfite | cytosol | - | ssuD [ECD_00939] | -
FE3DCITabcpp: Iron transport from ferric-dicitrate via ABC system (periplasm) | ATP [cytosol] + Fe(III)dicitrate [periplasm] + H2O [cytosol] => ADP [cytosol] + 2 Citrate [cytosol] + Iron (Fe3+) [cytosol] + H+ [cytosol] + Phosphate [cytosol] | several | - | fecB [ECD_04156] and fecC [ECD_04155] and fecD [ECD_04154] and fecE [ECD_04153] | -
FE3DHBZSabcpp: Ferric 2,3-dihydroxybenzoylserine transport via ABC system (periplasm) | ATP [cytosol] + Ferric 2,3-dihydroxybenzoylserine [periplasm] + H2O [cytosol] => ADP [cytosol] + Ferric 2,3-dihydroxybenzoylserine [cytosol] + H+ [cytosol] + Phosphate [cytosol] | several | - | fepB [ECD_00559] and fepC [ECD_00555] and fepD [ECD_00557] and fepG [ECD_00556] | -
FE3DHBZR: Release of Fe(III) from ferric 2,3-dihydroxybenzoylserine | Ferric 2,3-dihydroxybenzoylserine => 2,3-dihydroxybenzoylserine + Iron (Fe3+) | cytosol | - | - | -
FE3HOXabcpp: Ferric-dicitrate transport via ABC system (periplasm) | ATP [cytosol] + Fe(III)hydroxamate [periplasm] + H2O [cytosol] => ADP [cytosol] + Fe(III)hydroxamate [cytosol] + H+ [cytosol] + Phosphate [cytosol] | several | - | fhuB [ECD_00152] and fhuC [ECD_00150] and fhuD [ECD_00151] | -
FE3HOXR1: Fe(III)hydroxamate reductase | Flavin adenine dinucleotide reduced + 2 Fe(III)hydroxamate => Flavin adenine dinucleotide oxidized + 2 Fe2+ + 2 Fe(III)hydoxamate, unloaded + 2 H+ | cytosol | - | - | -
FE3HOXUtex: Fe(III)hydroxamate unloaded secretion | Fe(III)hydoxamate, unloaded [cytosol] + H+ [periplasm] => Fe(III)hydoxamate, unloaded [periplasm] + H+ [cytosol] | several | - | - | -
FE3HOXUtpp: Fe(III)hydroxamate unloaded secretion (extracellular) | Fe(III)hydoxamate, unloaded [periplasm] + H+ [periplasm] => Fe(III)hydoxamate, unloaded [extracellular space] + H+ [cytosol] | several | - | - | -
FE3HOXexs: Fe(III) hydroxamate Fe-loading reaction (spontaneaous) | Iron (Fe3+) + Fe(III)hydoxamate, unloaded => Fe(III)hydroxamate | extracellular space | - | none (spontaneous) | -
FE3HOXR2: Fe(III)hydroxamate reductase | 2 Fe(III)hydroxamate + Reduced FMN => 2 Fe2+ + 2 Fe(III)hydoxamate, unloaded + FMN + 2 H+ | cytosol | - | - | -
FE3HOXR3: Fe(III)hydroxamate reductase | 2 Fe(III)hydroxamate + Reduced riboflavin => 2 Fe2+ + 2 Fe(III)hydoxamate, unloaded + 2 H+ + Riboflavin | cytosol | - | - | -
FECRMabcpp: Ferrichrome transport via ABC system (periplasm) | ATP [cytosol] + Ferrichrome [periplasm] + H2O [cytosol] => ADP [cytosol] + Ferrichrome [cytosol] + H+ [cytosol] + Phosphate [cytosol] | several | 3.6.3.34 | fhuB [ECD_00152] and fhuC [ECD_00150] and fhuD [ECD_00151] | -
FECRMR1: Ferrichrome reductase | Flavin adenine dinucleotide reduced + 2 Ferrichrome => Flavin adenine dinucleotide oxidized + 2 Fe2+ + 2 Ferrichrome minus Fe(III) + 2 H+ | cytosol | - | - | -
FECRMUtpp: Ferrichrome (minus Fe) secretion (to periplasm) | Ferrichrome minus Fe(III) [cytosol] + H+ [periplasm] => Ferrichrome minus Fe(III) [periplasm] + H+ [cytosol] | several | - | - | -
FECRMUtex: Ferrichrome (minus Fe) secretion (to extracellular) | Ferrichrome minus Fe(III) [periplasm] + H+ [periplasm] => Ferrichrome minus Fe(III) [extracellular space] + H+ [cytosol] | several | - | - | -
FECRMexs: Ferrichrome Fe(III)-loading reaction (spontaneous) | Iron (Fe3+) + Ferrichrome minus Fe(III) => Ferrichrome | extracellular space | - | none (spontaneous) | -
FECRMR2: Ferrichrome reductase | 2 Ferrichrome + Reduced FMN => 2 Fe2+ + 2 Ferrichrome minus Fe(III) + FMN + 2 H+ | cytosol | - | - | -
FECRMR3: Ferrichrome reductase | 2 Ferrichrome + Reduced riboflavin => 2 Fe2+ + 2 Ferrichrome minus Fe(III) + 2 H+ + Riboflavin | cytosol | - | - | -
FEENTERabcpp: Fe-enterobactin transport via ABC system (periplasm) | ATP [cytosol] + Fe-enterobactin [periplasm] + H2O [cytosol] => ADP [cytosol] + Fe-enterobactin [cytosol] + H+ [cytosol] + Phosphate [cytosol] | several | 3.6.3.34 | fepB [ECD_00559] and fepC [ECD_00555] and fepD [ECD_00557] and fepG [ECD_00556] | -
ENTERES2: Enterochelin Esterase (Fe containing) | Fe-enterobactin + 3 H2O => 3 2,3-dihydroxybenzoylserine + Iron (Fe3+) + 3 H+ | cytosol | - | fes [ECD_00551] | -
FEENTERR1: Fe-enterobactin reduction (Fe(III)-unloading) | Flavin adenine dinucleotide reduced + 2 Fe-enterobactin => 2 Enterochelin + Flavin adenine dinucleotide oxidized + 2 Fe2+ + 2 H+ | cytosol | - | - | -
ENTERES: Enterochelin Esterase | Enterochelin + 3 H2O => 3 2,3-dihydroxybenzoylserine + 3 H+ | cytosol | 3.1.1 | fes [ECD_00551] | -
ENTERH: Enterobactin hydrolase | Enterochelin + H2O => 2-3-dihydroxybenzoylserine trimer | cytosol | - | fes [ECD_00551] | -
FEENTERR2: Fe-enterobactin reduction (Fe(III)-unloading) | 2 Fe-enterobactin + Reduced FMN => 2 Enterochelin + 2 Fe2+ + FMN + 2 H+ | cytosol | - | - | -
FEENTERR3: Fe-enterobactin reduction (Fe(III)-unloading) | 2 Fe-enterobactin + Reduced riboflavin => 2 Enterochelin + 2 Fe2+ + 2 H+ + Riboflavin | cytosol | - | - | -
FEENTERtex: Enterochelin transport (secretion periplasm) | Enterochelin [periplasm] + H+ [periplasm] => Enterochelin [extracellular space] + H+ [cytosol] | several | - | tolC [ECD_02907] | -
FEENTERexs: Enterobactin Fe(III) binding (spontaneous) | Enterochelin + Iron (Fe3+) => Fe-enterobactin | extracellular space | - | none (spontaneous) | -
FEOXAMabcpp: Ferroxamine transport via ABC system (periplasm) | ATP [cytosol] + Generic ferrioxamine-Fe-III [periplasm] + H2O [cytosol] => ADP [cytosol] + Generic ferrioxamine-Fe-III [cytosol] + H+ [cytosol] + Phosphate [cytosol] | several | - | fhuB [ECD_00152] and fhuC [ECD_00150] and fhuD [ECD_00151] | -
FEOXAMR1: Ferroxamine reductase | Flavin adenine dinucleotide reduced + 2 Generic ferrioxamine-Fe-III => Flavin adenine dinucleotide oxidized + 2 Fe2+ + 2 Ferroxamine minus Fe(3) + 2 H+ | cytosol | - | fhuF [ECD_04244] | -
FEOXAMUtpp: Ferroxamine (minus Fe3) secretion (to periplasm) | Ferroxamine minus Fe(3) [cytosol] + H+ [periplasm] => Ferroxamine minus Fe(3) [periplasm] + H+ [cytosol] | several | - | - | -
FEOXAMUtex: Ferroxamine (minus Fe3) secretion (to extracellular) | Ferroxamine minus Fe(3) [periplasm] + H+ [periplasm] => Ferroxamine minus Fe(3) [extracellular space] + H+ [cytosol] | several | - | - | -
FEOXAMexs: Ferroxamine Fe3-loading reaction (spontaneous) | Iron (Fe3+) + Ferroxamine minus Fe(3) => Generic ferrioxamine-Fe-III | extracellular space | - | none (spontaneous) | -
FEOXAMR2: Ferroxamine reductase | 2 Generic ferrioxamine-Fe-III + Reduced FMN => 2 Fe2+ + 2 Ferroxamine minus Fe(3) + FMN + 2 H+ | cytosol | - | fhuF [ECD_04244] | -
FEOXAMR3: Ferroxamine reductase | 2 Generic ferrioxamine-Fe-III + Reduced riboflavin => 2 Fe2+ + 2 Ferroxamine minus Fe(3) + 2 H+ + Riboflavin | cytosol | - | fhuF [ECD_04244] | -
H2SO: Hydrogen sulfide oxidation | Hydrogen sulfide + 2 O2 => 2 H+ + Sulfate | cytosol | - | - | -
HG2abcpp: Mercury (Hg+2) ABC transporter (periplasm) | ATP [cytosol] + H2O [cytosol] + Mercury charged 2 [cytosol] => ADP [cytosol] + H+ [cytosol] + Mercury charged 2 [periplasm] + Phosphate [cytosol] | several | - | zntA [ECD_03318] | -
HG2t3pp: Mercury (Hg+2) transport out via proton antiport (periplasm) | H+ [periplasm] + Mercury charged 2 [cytosol] => H+ [cytosol] + Mercury charged 2 [periplasm] | several | - | fieF [ECD_03800] | -
MOBDabcpp: Molybdate transport via ABC system (periplasm) | ATP [cytosol] + H2O [cytosol] + Molybdate [periplasm] => ADP [cytosol] + H+ [cytosol] + Molybdate [cytosol] + Phosphate [cytosol] | several | 3.6.3.29 | (cysA [ECD_02322] and cysU [ECD_02324] and cysW [ECD_02323] and sbp [ECD_03802]) or (cysA [ECD_02322] and cysP [ECD_02325] and cysU [ECD_02324] and cysW [ECD_02323]) | -
N2Otpp: Nitrious oxide transport (diffusion) | Nitrous oxide [periplasm] <=> Nitrous oxide [cytosol] | several | - | none (spontaneous) | -
NAt3_1p5pp: Sodium proton antiporter (H:NA is 1.5) (periplasm) | 3 H+ [periplasm] + 2 Sodium [cytosol] => 3 H+ [cytosol] + 2 Sodium [periplasm] | several | - | nhaB [ECD_01161] | -
NAt3_2pp: Sodium proton antiporter (H:NA is 2) (periplasm) | 2 H+ [periplasm] + Sodium [cytosol] => 2 H+ [cytosol] + Sodium [periplasm] | several | - | nhaA [ECD_00018] | -
NAt3pp: Sodium transport out via proton antiport (cytoplasm to periplasm) | H+ [periplasm] + Sodium [cytosol] => H+ [cytosol] + Sodium [periplasm] | several | - | cmr [ECD_00809] or chaA [ECD_01194] | -
NH4tpp: Ammonia reversible transport (periplasm) | Ammonium [periplasm] <=> Ammonium [cytosol] | several | - | amtB [ECD_00403] (can also be spontaneous) | -
MG2t3_2pp: Magnesium (Mg+2) transport in/out via proton antiport (periplasm) | 2 H+ [cytosol] + Magnesium [periplasm] <=> 2 H+ [periplasm] + Magnesium [cytosol] | several | - | - | -
NOtpp: NO transport (diffusion) | Nitric oxide [periplasm] <=> Nitric oxide [cytosol] | several | - | none (spontaneous) | -
MG2tpp: Magnesium (+2) transport in via diffusion | Magnesium [periplasm] => Magnesium [cytosol] | several | - | corA [ECD_03692] | -
MG2uabcpp: Magnesium (Mg+2) ABC transporter (ubtake, periplasm) | ATP [cytosol] + H2O [cytosol] + Magnesium [periplasm] => ADP [cytosol] + H+ [cytosol] + Magnesium [cytosol] + Phosphate [cytosol] | several | 3.6.3.2 | mgtA [ECD_04110] | -
O2tpp: O2 transport via diffusion (periplasm) | O2 [periplasm] <=> O2 [cytosol] | several | - | none (spontaneous) | -
PIuabcpp: Phosphate transport via ABC system (uptake, periplasm) | ATP [cytosol] + H2O [cytosol] + Phosphate [periplasm] => ADP [cytosol] + H+ [cytosol] + 2 Phosphate [cytosol] | several | 3.6.3.27 | pstA [ECD_03610] and pstB [ECD_03609] and pstC [ECD_03611] and pstS [ECD_03612] | -
PIt2rpp: Phosphate reversible transport via symport (periplasm) | H+ [periplasm] + Phosphate [periplasm] <=> H+ [cytosol] + Phosphate [cytosol] | several | - | pitB [ECD_02863] or pitA [ECD_03342] | -
SELtpp: Selenate transport via proton symport (periplasm) | 2 H+ [periplasm] + Selenate [periplasm] => 2 H+ [cytosol] + Selenate [cytosol] | several | - | cysA [ECD_02322] and cysP [ECD_02325] and cysU [ECD_02324] and cysW [ECD_02323] | -
SELR: Selenate reductase | Menaquinol 8 + Selenate => H2O + Menaquinone 8 + Selenite | cytosol | - | ynfE [ECD_01556] and ynfF [ECD_01557] and ynfG [ECD_01558] and ynfH [ECD_01559] | -
SELGTHR: Selenate glutathione reductase | 4 Reduced glutathione + 2 H+ + Selenite => Selenodiglutathione + Oxidized glutathione + 3 H2O | cytosol | - | - | -
SELGTHR2: Selenate glutathione reductase II | Selenodiglutathione + H+ + Nicotinamide adenine dinucleotide phosphate - reduced => Glutathiolselenolate + Reduced glutathione + Nicotinamide adenine dinucleotide phosphate | cytosol | - | - | -
SELGTHR3: Selenate glutathione reductase III | Glutathiolselenolate + Nicotinamide adenine dinucleotide phosphate - reduced => Reduced glutathione + Nicotinamide adenine dinucleotide phosphate + Selenide | cytosol | - | - | -
ASR: Arsenate reductase | Arsenate + 2 Reduced glutathione => Arsenite + Oxidized glutathione + H2O | cytosol | 1.20.4.1 | arsC [ECD_03352] and grxB [ECD_01060] | -
SULabcpp: Sulfate transport via ABC system (periplasm) | ATP [cytosol] + H2O [cytosol] + Sulfate [periplasm] => ADP [cytosol] + H+ [cytosol] + Phosphate [cytosol] + Sulfate [cytosol] | several | 3.6.3.25 | (cysA [ECD_02322] and cysP [ECD_02325] and cysU [ECD_02324] and cysW [ECD_02323]) or (cysA [ECD_02322] and cysU [ECD_02324] and cysW [ECD_02323] and sbp [ECD_03802]) | -
SLNTtpp: Selenite transport via proton symport (periplasm) | H+ [periplasm] + Selenite [periplasm] => H+ [cytosol] + Selenite [cytosol] | several | - | cysA [ECD_02322] and cysP [ECD_02325] and cysU [ECD_02324] and cysW [ECD_02323] | -
SO2tpp: SO2 transport via diffusion (periplasm) | Sulfur dioxide [periplasm] <=> Sulfur dioxide [cytosol] | several | - | none (spontaneous) | -
SO4t2pp: Sulfate transport in via proton symport (periplasm to cytoplasm) | H+ [periplasm] + Sulfate [periplasm] => H+ [cytosol] + Sulfate [cytosol] | several | - | ychM [ECD_01181] | -
TSULabcpp: Thiosulfate transport via ABC system (periplasm) | ATP [cytosol] + H2O [cytosol] + Thiosulfate [periplasm] => ADP [cytosol] + H+ [cytosol] + Phosphate [cytosol] + Thiosulfate [cytosol] | several | 3.6.3.25 | (cysA [ECD_02322] and cysP [ECD_02325] and cysU [ECD_02324] and cysW [ECD_02323]) or (cysA [ECD_02322] and cysU [ECD_02324] and cysW [ECD_02323] and sbp [ECD_03802]) | -
SALCHS4FEabcpp: Salmochelin S4 Fe III transport via ABC system periplasm | ATP [cytosol] + H2O [cytosol] + Salmochelin-S4-Fe-III [periplasm] => ADP [cytosol] + H+ [cytosol] + Phosphate [cytosol] + Salmochelin-S4-Fe-III [cytosol] | several | - | fepB [ECD_00559] and fepC [ECD_00555] and fepD [ECD_00557] and fepG [ECD_00556] | -
SALCHS4FEexs: Salmochelin S4 Fe III binding spontaneous | Iron (Fe3+) + Salmochelin-S4 => Salmochelin-S4-Fe-III | extracellular space | - | none (spontaneous) | -
SALCHS2FEexs: Salmochelin s2 Fe III sequestration | Iron (Fe3+) + Salmochelin-S2 => Salmochelin-S2-Fe-III | extracellular space | - | none (spontaneous) | -
SALCHS2FEabcpp: Salmochelin s2 Fe III transport via ABC system periplasm | ATP [cytosol] + H2O [cytosol] + Salmochelin-S2-Fe-III [periplasm] => ADP [cytosol] + H+ [cytosol] + Phosphate [cytosol] + Salmochelin-S2-Fe-III [cytosol] | several | - | fepB [ECD_00559] and fepC [ECD_00555] and fepD [ECD_00557] and fepG [ECD_00556] | -
CD2abcpp: Cadmium (Cd+2) ABC transporter (periplasm) | ATP [cytosol] + Cadmium [cytosol] + H2O [cytosol] => ADP [cytosol] + Cadmium [periplasm] + H+ [cytosol] + Phosphate [cytosol] | several | 3.6.3.46, 3.6.3.3 | zntA [ECD_03318] | -
CD2tpp: Cadmium (+2) transport in via permease (no H+) | Cadmium [periplasm] => Cadmium [cytosol] | several | - | ygiE [ECD_02912] | -
CD2t3pp: Cadmium (Cd+2) transport out via proton antiport (periplasm) | Cadmium [cytosol] + H+ [periplasm] => Cadmium [periplasm] + H+ [cytosol] | several | - | fieF [ECD_03800] or ybgR [ECD_00705] | -
COBALT2abcpp: Cobalt (Co+2) ABC transporter (periplasm) | ATP [cytosol] + Co2+ [cytosol] + H2O [cytosol] => ADP [cytosol] + Co2+ [periplasm] + H+ [cytosol] + Phosphate [cytosol] | several | - | zntA [ECD_03318] | -
COBALT2tpp: Cobalt transport in via permease (no H+) | Co2+ [periplasm] => Co2+ [cytosol] | several | - | ygiE [ECD_02912] or corA [ECD_03692] | -
COBALT2t3pp: Cobalt (Co+2) transport out via proton antiport (periplasm) | Co2+ [cytosol] + H+ [periplasm] => Co2+ [periplasm] + H+ [cytosol] | several | - | ybgR [ECD_00705] or fieF [ECD_03800] | -
Kabcpp: Potassium ABC transporter (periplasm) | ATP [cytosol] + H2O [cytosol] + Potassium [periplasm] => ADP [cytosol] + H+ [cytosol] + Potassium [cytosol] + Phosphate [cytosol] | several | 3.6.3.10, 3.6.3.12 | kdpA [ECD_00655] and kdpB [ECD_00654] and kdpC [ECD_00653] | -
Kt3pp: Potassium transport out via proton antiport (periplasm) | H+ [periplasm] + Potassium [cytosol] => H+ [cytosol] + Potassium [periplasm] | several | - | chaA [ECD_01194] or cmr [ECD_00809] or kefB [ECD_03201] or kefC [ECD_00051] | -
Kt2pp: Potassium transport in via proton symport (periplasm) | H+ [periplasm] + Potassium [periplasm] => H+ [cytosol] + Potassium [cytosol] | several | - | (sapD [ECD_01268] and trkA [ECD_03140] and trkH [ECD_03740]) or kch [ECD_01224] or (sapD [ECD_01268] and trkA [ECD_03140] and trkG [ECD_01339]) or kup [ECD_03631] | -
NI2abcpp: Nickle (Ni+2) ABC transporter (periplasm) | ATP [cytosol] + H2O [cytosol] + Nickel [cytosol] => ADP [cytosol] + H+ [cytosol] + Nickel [periplasm] + Phosphate [cytosol] | several | 3.6.3.24 | zntA [ECD_03318] | -
NI2tpp: Nickel (+2) transport in via permease (no H+) | Nickel [periplasm] => Nickel [cytosol] | several | - | corA [ECD_03692] | -
NI2t3pp: Nickle (Ni+2) transport out via proton antiport (periplasm) | H+ [periplasm] + Nickel [cytosol] => H+ [cytosol] + Nickel [periplasm] | several | - | fieF [ECD_03800] or ybgR [ECD_00705] | -
NI2uabcpp: Nickel transport via ABC system (uptake, periplasm) | ATP [cytosol] + H2O [cytosol] + Nickel [periplasm] => ADP [cytosol] + H+ [cytosol] + Nickel [cytosol] + Phosphate [cytosol] | several | 3.6.3.24 | (nikA [ECD_03325] and nikB [ECD_03326] and nikC [ECD_03327] and nikD [ECD_03328] and nikE [ECD_03329]) or mgtA [ECD_04110] | -
NO2t2rpp: Nitrite transport in via proton symport, reversible (periplasm) | H+ [periplasm] + Nitrite [periplasm] <=> H+ [cytosol] + Nitrite [cytosol] | several | - | nirC [ECD_03218] or narK [ECD_01201] | -
NO3t7pp: Nitrate transport in via nitrite antiport (periplasm) | Nitrite [cytosol] + Nitrate [periplasm] => Nitrite [periplasm] + Nitrate [cytosol] | several | - | narK [ECD_01201] or narU [ECD_01427] | -
MN2t3pp: Manganese (Mn+2) transport out via proton antiport (periplasm) | H+ [periplasm] + Manganese [cytosol] => H+ [cytosol] + Manganese [periplasm] | several | - | fieF [ECD_03800] or ybgR [ECD_00705] | -
MN2tpp: Manganese transport in via permease (no H+) | Manganese [periplasm] => Manganese [cytosol] | several | - | ygiE [ECD_02912] | -
ZN2abcpp: Zinc (Zn+2) ABC transporter, efflux (periplasm) | ATP [cytosol] + H2O [cytosol] + Zinc [cytosol] => ADP [cytosol] + H+ [cytosol] + Phosphate [cytosol] + Zinc [periplasm] | several | 3.6.3.5 | zntA [ECD_03318] | -
ZN2tpp: Zinc transport in via permease (no H+) | Zinc [periplasm] => Zinc [cytosol] | several | - | ygiE [ECD_02912] | -
ZN2t3pp: Zinc (Zn+2) transport out via proton antiport (periplasm) | H+ [periplasm] + Zinc [cytosol] => H+ [cytosol] + Zinc [periplasm] | several | - | fieF [ECD_03800] or ybgR [ECD_00705] | -
ZNabcpp: Zinc (Zn+2) transport via ABC system (periplasm) | ATP [cytosol] + H2O [cytosol] + Zinc [periplasm] => ADP [cytosol] + H+ [cytosol] + Phosphate [cytosol] + Zinc [cytosol] | several | 3.6.3.5 | znuA [ECD_01828] and znuB [ECD_01830] and znuC [ECD_01829] | -

Genes: cusC, ylcC, cusB, cusA, arsC, grxB, chaA, yrbG, yadQ, ynfJ, zntA, fieF, ybgR, ygiE, corA, cueO, copA, pspE, fes, ssuD, feoB, mntH, fecB, fecC, fecD, fecE, fepB, fepC, fepD, fepG, fhuB, fhuC, fhuD, tolC, fhuF, kdpA, kdpB, kdpC, sapD, trkA, trkH, kch, trkG, kup, cmr, kefB, kefC, cysA, cysU, cysW, sbp, cysP, nhaB, nhaA, amtB, nikA, nikB, nikC, nikD, nikE, mgtA, nirC, narK, narU, pstA, pstB, pstC, pstS, pitB, pitA, ynfE, ynfF, ynfG, ynfH, ychM, znuA, znuB, znuC